# 4-(4-Deoxy-alpha-D-gluc-4-enuronosyl)-D-galacturonate
KEGG compound C06118
Also called: 4-(4-Deoxy-alpha-D-galact-4-enuronosyl)-D-galacturonate; Unsaturated digalacturonate

Properties:
Formula: C12H16O12
Exact mass: 352.0642
Mol weight: 352.25

Reactions:
Pectate <=> 4-(4-Deoxy-alpha-D-gluc-4-enuronosyl)-D-galacturonate + Pectate (R02361, EC 4.2.2.2, 4.2.2.9)
4-(4-Deoxy-alpha-D-gluc-4-enuronosyl)-D-galacturonate <=> 2 5-Dehydro-4-deoxy-D-glucuronate (R04382, EC 4.2.2.6)

Pathways:
Pentose and glucuronate interconversions (map00040)
Metabolic pathways (map01100)
Microbial metabolism in diverse environments (map01120)

Comment:
Same as: G10113

Cross-references:
PubChem: 8378
ChEBI: 27450
J-GLOBAL: J2.761.155I
